# Deleted entry
EC 2.4.1.76
Class: Transferases > Glycosyltransferases > Hexosyltransferases

Comment
- Deleted entry: UDP-glucuronate-bilirubin glucuronosyltransferase. Now included with EC 2.4.1.17, glucuronosyltransferase

History
- EC 2.4.1.76 created 1976, deleted 1984
